Rifamycin O (cpd01272) in ModelSEED biochemistry

formula C39H47NO14, charge 0, mass 753.0; SMILES CO[C@H]1/C=C/O[C@@]2(C)Oc3c(C)c(O)c4c(c3C2=O)C2(C=C(NC(=O)/C(C)=C\C=C\[C@H](C)[C@H](O)[C@@H](C)[C@@H](O)[C@@H](C)[C@H](OC(C)=O)[C@@H]1C)C4=O)OCC(=O)O2; InChIKey RAFHKEAPVIWLJC-KQOHHTLASA-N

Synonyms: (2'S,12'Z,14'E,16'S,17'S,18'R,19'R,20'R,21'S,22'R,23'S,24'E)-5',17',19'-trihydroxy-23'-methoxy-2',4',12',16',18',20',22'-heptamethyl-1',4,6',11'-tetraoxo-1',2'-dihydro-6'H-spiro[1,3-dioxolane-2,9'-[2,7](epoxypentadeca[1,11,13]trienoimino)naphtho[2,1-b]furan]-21'-yl acetate; Rifamycin, 4-O-(carboxymethyl)-1-deoxy-1,4-dihydro-4-hydroxy-1-oxo-, gamma-lactone; rifamycin-O

KEGG C01849; MetaCyc RIFAMYCIN-O; ChEBI 16324

Formed in:
- O2 + 2 H+ + Rifamycin B => H2O2 + Rifamycin O (rxn02653, EC 1.10.3.6)
- O2 + 3 H+ + 2 Reduced-ferredoxins + rifamycin L <=> 2 H2O + Rifamycin O + 2 Oxidized-ferredoxins (rxn57941)
- NADP + H+ + Rifamycin B <=> NADPH + Rifamycin O (rxn59382)